Left side:
- 1-(9S,13S-12-oxo-10,15Z-phytodienoyl)-2-(7Z,10Z,13Z)-hexadecatrienoyl-3-O-(beta-D-galactosyl)-sn-glycerol [1-(9S,13S,12-oxophytodienoyl)-2-(7Z,10Z,13Z)-hexadecatrienoyl-3-(β-D-galactosyl)-sn-glycerol]: CHEBI:90577; formula C43H68O11, charge 0; SMILES CC/C=C\C/C=C\C/C=C\CCCCCC(=O)O[C@H](COC(=O)CCCCCCC[C@H]1C=CC(=O)[C@H]1C/C=C\CC)CO[C@@H]1O[C@H](CO)[C@H](O)[C@H](O)[C@H]1O
- H2O [water]: CHEBI:15377; formula H2O, charge 0; SMILES O
Right side:
- 2-(7Z,10Z,13Z)-hexadecatrienoyl-3-O-(beta-D-galactosyl)-sn-glycerol [2-(7Z,10Z,13Z)-hexadecatrienoyl-3-(β-D-galactosyl)-sn-glycerol]: CHEBI:90578; formula C25H42O9, charge 0; SMILES CC/C=C\C/C=C\C/C=C\CCCCCC(=O)O[C@H](CO)CO[C@@H]1O[C@H](CO)[C@H](O)[C@H](O)[C@H]1O
- (9S,13S,15Z)-12-oxophyto-10,15-dienoate [(15Z)-12-oxophyto-10,15-dienoate]: CHEBI:57411; formula C18H27O3, charge -1; SMILES CC/C=C\C[C@@H]1C(=O)C=C[C@@H]1CCCCCCCC(=O)[O-]
- H(+) [hydron]: CHEBI:15378; formula H, charge 1; SMILES [H+]
Reaction SMILES (left to right): CC/C=C\C/C=C\C/C=C\CCCCCC(=O)O[C@H](COC(=O)CCCCCCC[C@H]1C=CC(=O)[C@H]1C/C=C\CC)CO[C@@H]1O[C@H](CO)[C@H](O)[C@H](O)[C@H]1O.[H]O[H]>>CC/C=C\C/C=C\C/C=C\CCCCCC(=O)O[C@H](CO)CO[C@@H]1O[C@H](CO)[C@H](O)[C@H](O)[C@H]1O.CC/C=C\C[C@@H]1C(=O)C=C[C@@H]1CCCCCCCC(=O)[O-].[H+]
Status: approved, chemically balanced.

Literature: PMID:11278736

These participants make up RHEA:48552: 1-(9S,13S-12-oxo-10,15Z-phytodienoyl)-2-(7Z,10Z,13Z)-hexadecatrienoyl-3-O-(beta-D-galactosyl)-sn-glycerol + H2O = 2-(7Z,10Z,13Z)-hexadecatrienoyl-3-O-(beta-D-galactosyl)-sn-glycerol + (9S,13S,15Z)-12-oxophyto-10,15-dienoate + H(+)
